MNXR151526: phospho-N-acetylmuramoyl-pentapeptide-transferase

Reaction: UMP + MurAc(oyl-L-Ala-D-gamma-Glu-L-Lys-D-Ala-D-Ala)-diphospho- undecaprenol = all-trans-undecaprenyl phosphate + 3 H(+) + UDP-N-acetyl-alpha-D-muramoyl-L-alanyl-gamma-D-glutamyl-L-lysyl-D-alanyl-D-alanine
Mass and charge balanced.
Compounds:
- UMP (MNXM1104823; chebi:57865), C9H11N2O9P, charge -2, SMILES O=C1C=CN([C@@H]2O[C@H](COP(=O)([O-])[O-])[C@@H](O)[C@H]2O)C(=O)N1
- MurAc(oyl-L-Ala-D-gamma-Glu-L-Lys-D-Ala-D-Ala)-diphospho- undecaprenol (MNXM732172; sabiorkM:7619), C86H143N7O21P2, charge 0, SMILES CC(C)=CCC/C(C)=C/CC/C(C)=C/CC/C(C)=C/CC/C(C)=C/CC/C(C)=C/CC/C(C)=C/CC/C(C)=C/CC/C(C)=C/CC/C(C)=C/CC/C(C)=C/COP(=O)(O)OP(=O)(O)O[C@H]1O[C@H](CO)[C@@H](O)[C@H](OC(C)C(O)=N[C@@H](C)C(O)=N[C@H](CCC(O)=N[C@@H](CCCCN)C(O)=N[C@H](C)C(O)=N[C@H](C)C(=O)O)C(=O)O)[C@H]1N=C(C)O
- all-trans-undecaprenyl phosphate (MNXM1371451; chebi:57654), C55H89O4P, charge -2, SMILES CC(C)=CCC/C(C)=C/CC/C(C)=C/CC/C(C)=C/CC/C(C)=C/CC/C(C)=C/CC/C(C)=C/CC/C(C)=C/CC/C(C)=C/CC/C(C)=C/CC/C(C)=C/COP(=O)([O-])[O-]
- H(+) (MNXM1; mnx:PROTON), H, charge 1, SMILES [H+]
- UDP-N-acetyl-alpha-D-muramoyl-L-alanyl-gamma-D-glutamyl-L-lysyl-D-alanyl-D-alanine (MNXM730303; chebi:70758), C40H62N9O26P2, charge -3, SMILES CC(=O)N[C@H]1[C@@H](OP(=O)([O-])OP(=O)([O-])OC[C@H]2O[C@@H](N3C=CC(=O)NC3=O)[C@H](O)[C@@H]2O)O[C@H](CO)[C@@H](O)[C@@H]1O[C@H](C)C(=O)N[C@@H](C)C(=O)N[C@H](CCC(=O)N[C@@H](CCCC[NH3+])C(=O)N[C@H](C)C(=O)N[C@H](C)C(=O)[O-])C(=O)[O-]
EC numbers: 2.7.8.13 (phospho-N-acetylmuramoyl-pentapeptide-transferase)

The same reaction in each source database:
- SABIO-RK 5227: Undecaprenyl phosphate + UDPMurAc(oyl-L-Ala-D-gamma-Glu-L-Lys-D-Ala-D-Ala) = UMP + MurAc(oyl-L-Ala-D-gamma-Glu-L-Lys-D-Ala-D-Ala)-diphospho- undecaprenol
